COPRS (chromosome 17 open reading frame 79)
Signalling relations curated in SPIKE. Organism: Homo sapiens.

- Interacts with: PRMT5 [PMID 18404153]; H4C15 [PMID 18404153]